DUSP4: innate immunity interactions
Curated in InnateDB. Organism: Homo sapiens.

- Phosphorylation of MAPK3 by DUSP4 (dephosphorylation reaction; DUSP4 as enzyme, MAPK3 as enzyme target). phosphatase assay, PMID 7535768